Improved Species-Specific Lysine Acetylation Site Prediction Based on a Large Variety of Features Set
Improved Species-Specific Lysine Acetylation Site Prediction Based on a Large Variety of Features Set. Qiqige Wuyun, et al. PLoS One. 2016;11(5):e0155370. PMC4868276, F1

(A) Jak-STAT signaling pathway, including phosphorylation and acetylation. (B) The schematic diagram of HSE. An acetyl group (CH3CO-) from Ace-CoA replaces the hydrogen atom in the epsilon-amino group (-NH3+)(blue) of side chain (red) of lysine residue, and the side chain of Lys685 is located at the upper half sphere which contains Cβ atom. (C) DNA binds to STAT3 homo-dimer, and surface of STAT3 is colored by CHOPS[] score, a convex measure of protein surface. (D) Lysine acetylation equation.
